Caption: Proposed de novo 2-phosphoglycolate salvage pathway. Calvin cycle in red, photorespiratory pathway in black, de novo 2-phosphoglycolate (2PG) salvage pathway in blue fonts, respectively. In the C3 cycle (not all steps shown), Rubisco fixes CO2 to ribulose-1,5-bisphosphate to generate two molecules of 3-phosphoglycerate. Approximately 25% of the time, Rubisco oxygenates ribulose-1,5-bisphosphate, generating 2PG and 3-phosphoglycerate. The photorespiratory pathway consumes ATP to regenerate 3-phosphoglycerate from two molecules of 2PG. Photorespiration is metabolically inefficient, requiring eight enzymatic steps (here the amino donor/acceptor is designated R), taking place across four different subcellular compartments, and resulting in an overall loss of carbon dioxide and ammonia that needs to be refixed at the cost of substantial additional energy (3 ATP and 2 NADPH per CO2, and 1 ATP and 1 NADPH per NH3). The proposed de novo 2PG salvage pathway would efficiently convert 2PG to xylulose-1,5-bisphosphate in three steps in a single compartment using only one ATP and one NADPH, without loss of fixed carbon. The three enzymes needed in the proposed de novo 2PG salvage pathway are as follows: kinase (step 1), reductase (step 2), and aldolase (step 3). Xylulose-1,5-bisphosphate is a stromal metabolite that is converted to the C3 cycle intermediate xylulose-5-phosphate by the cbbY protein (). The capacity of the cbbY may not be sufficient to sustain the flux and may need to be up-regulated.
Paper: Redesigning photosynthesis to sustainably meet global food and bioenergy demand. Donald R. Ort, et al. Proc Natl Acad Sci U S A. 2015 Jul 14;112(28):8529-8536. PMC4507207, F2
Pathway figure: Proposed de novo 2-phosphoglycolate salvage pathway
